# Outer capsid protein VP4 (UniProt P21284, HMDBP14402); also called Hemagglutinin

Organism: Human rotavirus (STRAIN L26)
Specific function: Spike-forming protein that mediates virion attachment to the host epithelial cell receptors and plays a major role in cell penetration, determination of host range restriction and virulence. Rotavirus attachment and entry into the host cell probably involves multiple sequential contacts between the outer capsid proteins VP4 and VP7, and the cell receptors. It is subsequently lost, together with VP7, following virus entry into the host cell. Following entry into the host cell, low intracellular or intravesicular Ca(2+) concentration probably causes the calcium-stabilized VP7 trimers to dissociate from the virion. This step is probably necessary for the membrane-disrupting entry step and the release of VP4, which is locked onto the virion by VP7. During the virus exit from the host cell, VP4 seems to be required to target the newly formed virions to the host cell lipid rafts.Forms the spike 'foot' and 'body' and acts as a membrane permeabilization protein that mediates release of viral particles from endosomal compartments into the cytoplasm. During entry, the part of VP5* that protrudes from the virus folds back on itself and reorganizes from a local dimer to a trimer. This reorganization may be linked to membrane penetration by exposing VP5* hydrophobic region. In integrin-dependent strains, VP5* targets the integrin heterodimer ITGA2/ITGB1 for cell attachment.Forms the head of the spikes and mediates the recognition of specific host cell surface glycans. It is the viral hemagglutinin and an important target of neutralizing antibodies. In sialic acid-dependent strains, VP8* binds to host cell sialic acid, most probably a ganglioside, providing the initial contact. In some other strains, VP8* mediates the attachment to histo-blood group antigens (HBGAs) for viral entry.
Domains: Rota_VP4_MID (PF17477), VP4_helical (PF17478)

## Gene Ontology
Biological process: viral entry via permeabilization of inner membrane; permeabilization of host organelle membrane involved in viral entry into host cell; virion attachment to host cell
Cellular component: host cytoskeleton; host cell rough endoplasmic reticulum; host cell endoplasmic reticulum-Golgi intermediate compartment; viral outer capsid; host cell plasma membrane; membrane

## References
PMID 18786998, PMID 16575520, PMID 11907248, PMID 2170690